Crosstalk between the PI3K/Akt and JAK2-STAT5 signaling pathways
Regulation of the JAK2-STAT5 Pathway by Signaling Molecules in the Mammary Gland. Min Tian, et al. Front Cell Dev Biol. 2020;8:604896. PMC7705115, F3

Crosstalk between the PI3K/Akt and JAK2-STAT5 signaling pathways. Akt, protein kinase B; IGF-1R, insulin-like growth factor 1 receptor; IRS, insulin receptor substrate; JAK2, Janus kinase 2; Plr, prolactin; PlrR, prolactin receptor; Ptdlns(3,4,5)P3, phosphatidylinositol 3,4,5-trisphosphate; Ptdlns(4,5)P2, phosphatidylinositol-4,5-bisphosphate; STAT5, signal transducers and activators of transcription 5.

Possible Homo sapiens genes, matched automatically to the figure's text: PIR, IGF1R, JAK2
